A glycan

## Properties
* Mass: 2352.2 (Asn)
* Composition: (Gal)2 (GlcNAc)4 (LFuc)1 (Man)3 (Neu5Ac)2 (Asn)1

## Pathways
* Various types of N-glycan biosynthesis (map00513)
* Metabolic pathways (map01100)

This glycan is (Gal)2 (GlcNAc)4 (LFuc)1 (Man)3 (Neu5Ac)2 (Asn)1.
KEGG glycan G10716
